Reaction: 1,2-Diacyl-sn-glycerol (1,2-di-(9Z)-octadecenoyl, 18:1(9Z)/18:1(9Z)) (MNXM145565) + 1-(11Z)-octadecenoyl,2-hexadecanoyl-sn-glycerol 3-phosphate (MNXM145696) = Triacylglycerol (18:1(9Z)/18:1(9Z)/16:0) (MNXM728556) + 1-(11E-octadecenoyl)-sn-glycero-3-phosphate (MNXM732145)
Not balanced or not checked.
Compounds:
- 1,2-Diacyl-sn-glycerol (1,2-di-(9Z)-octadecenoyl, 18:1(9Z)/18:1(9Z)) (MNXM145565; biggM:12dgr1819Z1819Z)
- 1-(11Z)-octadecenoyl,2-hexadecanoyl-sn-glycerol 3-phosphate (MNXM145696; biggM:pa18111Z160)
- Triacylglycerol (18:1(9Z)/18:1(9Z)/16:0) (MNXM728556; biggM:tag1819Z1819Z160)
- 1-(11E-octadecenoyl)-sn-glycero-3-phosphate (MNXM732145; slm:000020617), C21H39O7P, charge -2, SMILES CCCCCC/C=C/CCCCCCCCCC(=O)OC[C@@H](O)COP(=O)([O-])[O-]

The same reaction in each source database:
- BiGG: 1-octadec-11-enoyl-sn-glycerol 3-phosphate + Triacylglycerol (18:1(9Z)/18:1(9Z)/16:0) = 1,2-Diacyl-sn-glycerol (1,2-di-(9Z)-octadecenoyl, 18:1(9Z)/18:1(9Z)) + 1-(11Z)-octadecenoyl,2-hexadecanoyl-sn-glycerol 3-phosphate

Names: Phospholipid: diacylglycerol acyltransferase (16:0)

Source identifiers: BiGG PLDAGAT1819Z1819Z1601
MetaNetX MNXR102955
